Reaction: NADH + H+ + 2 Ferrileghemoglobin <-> NAD+ + 2 Ferroleghemoglobin (SABIO-RK)

Glycine max: leghemoglobin reductase (EC 1.6.2.6), O81413. Source: Molecular cloning, functional characterization, and subcellular localization of soybean nodule dihydrolipoamide reductase (PMID 11788775).
  NADH + H+ + Ferrileghemoglobin => Ferroleghemoglobin + NAD+; rate law Michaelis-Menten; recombinant; pH 6.5; kcat/Km(Ferrileghemoglobin) 5.5e+04 M^-1 s^-1, concentration(NADH) 0.0005 M, Km(Ferrileghemoglobin) 2.9e-05 M, concentration(unknown compound) 0.001 to 0.01 mg/ml, kcat 1.6 s^-1, Vmax 0.03067 katal g^-1
Vigna unguiculata: leghemoglobin reductase (EC 1.6.2.6), FLBR (Q9SPB1). Source: Analysis of a ferric leghemoglobin reductase from cowpea (Vigna unguiculata) root nodules (PMID 10729615).
  Ferrileghemoglobin + NADH + H+ => Ferroleghemoglobin + NAD+; tissue nodule; cofactor FAD; rate law Michaelis-Menten; pH 6.5; Km(Ferrileghemoglobin) 1.04e-05 M, kcat 3.1 s^-1, concentration(unknown compound) 0.002 mg/ml, concentration(Ferrileghemoglobin) 0 to 5e-05 M, kcat/Km(Ferrileghemoglobin) 298 M^-1 s^-1, Vmax 3.683e-06 mol s^-1 g^-1, concentration(NADH) 0.0005 M
  H+ + NADH + Ferrileghemoglobin => NAD+ + Ferroleghemoglobin; tissue nodule; cofactor FAD; rate law Michaelis-Menten; pH 6.5; concentration(Ferrileghemoglobin) 0 to 5e-05 M, concentration(NADH) 0.0005 M, kcat/Km(Ferrileghemoglobin) 201 M^-1 s^-1, Km(Ferrileghemoglobin) 1.24e-05 M, concentration(unknown compound) 0.002 mg/ml, kcat 2.5 s^-1, Vmax 3.083e-06 mol s^-1 g^-1
  NADH + H+ + Ferrileghemoglobin => NAD+ + Ferroleghemoglobin; tissue nodule; cofactor FAD; rate law Michaelis-Menten; pH 6.5; concentration(NADH) 0 to 0.0005 M, concentration(NADH) 5e-05 M, Km(NADH) 5.7e-05 M, concentration(unknown compound) 0.002 mg/ml